L-arginine biosynthesis in Streptococcus pneumoniae serotype 19F (strain G54)

Class: Amino-acid biosynthesis

Sub-pathway: carbamoyl phosphate from bicarbonate
Step 1 of 1: Carbamoyl phosphate synthase large chain, gene carB (SPG_1169), UniProt B5E512, EC 6.3.4.16, 6.3.5.5
  hydrogencarbonate + L-glutamine + 2 ATP + H2O = carbamoyl phosphate + L-glutamate + 2 ADP + phosphate + 2 H(+) [RHEA:18633]
  hydrogencarbonate + NH4(+) + 2 ATP = carbamoyl phosphate + 2 ADP + phosphate + 2 H(+) [RHEA:18029]
  Cofactors: Mg(2+), Mn(2+)
  Function: Large subunit of the glutamine-dependent carbamoyl phosphate synthetase (CPSase). CPSase catalyzes the formation of carbamoyl phosphate from the ammonia moiety of glutamine, carbonate, and phosphate donated by ATP, constituting the first step of 2 biosynthetic pathways, one leading to arginine and/or urea and the other to pyrimidine nucleotides. The large subunit (synthetase) binds the substrates ammonia (free or transferred from glutamine from the small subunit), hydrogencarbonate and ATP and carries out an ATP-coupled ligase reaction, activating hydrogencarbonate by forming carboxy phosphate which reacts with ammonia to form carbamoyl phosphate.
  Evidence for the pathway: by sequence model
